Category: PEPP
Organism: Homo sapiens
Source: UniProt family, subfamily

Members (3):
- RHOXF1, RHOXF2, RHOXF2B